Category: Lung carcinoma cell lines
Organism: Homo sapiens
Source: UniProt tissue, tissue

Members (3):
NME1, SPON2, TPX2